Organism: Lactobacillaceae
Source: RegPrecise 3
Regulator type: Transcription factor
Genomes: Lactobacillus acidophilus NCFM (3 genes); Lactobacillus delbrueckii subsp. bulgaricus ATCC BAA-365 (3 genes); Lactobacillus salivarius subsp. salivarius UCC118 (3 genes); Lactobacillus helveticus DPC 4571 (3 genes)
Most common sites: TGGTCCCTGTATGTACTA, TAGTACATAAGGAGACTA, TAGTCTACACAGAGACTA, TAATCTCTATAGGGACTA, AAGTCTACACAAGGACTA, TAGTCCATATATGTACTA

Regulated gene orthologs, most conserved first:
- LBA0573 (Predicted multidrug resistance transcriptional regulator, MarR family): 4 of 4 genomes (LBA0573, LBUL_1068, LSL_0031, lhv_0590)
- LBA0574 (Predicted multidrug ABC transporter, ATP-binding and permease protein): 4 of 4 genomes (LBA0574, LBUL_1069, LSL_0032, lhv_0591)
- LBA0575 (Predicted multidrug ABC transporter, ATP-binding and permease protein): 4 of 4 genomes (LBA0575, LBUL_1070, LSL_0033, lhv_0592)

Regulog: LBA0573 - Lactobacillaceae
Biological process: Multidrug resistance
Regulator family: MarR
